Relations of Homo sapiens uridine in Recon X, through Pathway Commons
Pathway Commons derived these pairs by rule from the database's reactions. Any PMIDs belong to those reactions, and may not test the pair.

uridine is produced from alpha-D-ribose 1-phosphate(2-) [PMID 7488099, 11278417, 12084455, 12849978, 19291308]; cytidine [PMID 7923172, 8001985, 8422236, 14744791, 15087440, 15689149]; dUDP(3-) [PMID 64250, 9923963, 11306702, 11494055]; uracil [PMID 7488099, 11278417, 12084455, 12849978, 19291308]; uridine 5'-monophosphate(2-) [PMID 64250, 2129526, 2157703, 2344353, 2826576, 2840110 and 16 more].
uridine is used to produce alpha-D-ribose 1-phosphate(2-) [PMID 7488099, 11278417, 12084455, 12849978, 19291308]; dUDP(3-) [PMID 64250, 9923963, 11306702, 11494055]; uracil [PMID 7488099, 11278417, 12084455, 12849978, 19291308]; uridine 5'-monophosphate(2-) [PMID 64250, 195585, 8812458, 9923963, 11306702, 11494055 and 3 more].
uridine reacts with dUTP [PMID 64250, 9923963, 11306702, 11494055]; hydrogenphosphate [PMID 7488099, 11278417, 12084455, 12849978, 19291308].